methylenetetrahydrofolate reductase [NAD(P)H]
Rhea reaction RHEA:19817

Enzyme classification: EC 1.5.1.20, methylenetetrahydrofolate reductase [NAD(P)H]; EC 1.5.1.53, methylenetetrahydrofolate reductase (NADPH)
Equation: (6S)-5-methyl-5,6,7,8-tetrahydrofolate + NADP(+) = (6R)-5,10-methylene-5,6,7,8-tetrahydrofolate + NADPH + H(+)
Left side:
- (6S)-5-methyl-5,6,7,8-tetrahydrofolate [(6S)-5-methyltetrahydrofolate(2−)]: CHEBI:18608; formula C20H23N7O6, charge -2; SMILES CN1c2c(nc(N)[nH]c2=O)NC[C@@H]1CNc1ccc(C(=O)N[C@@H](CCC(=O)[O-])C(=O)[O-])cc1
- NADP(+) [NADP(3−)]: CHEBI:58349; formula C21H25N7O17P3, charge -3; SMILES NC(=O)c1ccc[n+]([C@@H]2O[C@H](COP(=O)([O-])OP(=O)([O-])OC[C@H]3O[C@@H](n4cnc5c(N)ncnc54)[C@H](OP(=O)([O-])[O-])[C@@H]3O)[C@@H](O)[C@H]2O)c1
Right side:
- (6R)-5,10-methylene-5,6,7,8-tetrahydrofolate [(6R)-5,10-methylenetetrahydrofolate(2−)]: CHEBI:15636; formula C20H21N7O6, charge -2; SMILES Nc1nc2c(c(=O)[nH]1)N1CN(c3ccc(C(=O)N[C@@H](CCC(=O)[O-])C(=O)[O-])cc3)C[C@H]1CN2
- NADPH [NADPH(4−)]: CHEBI:57783; formula C21H26N7O17P3, charge -4; SMILES NC(=O)C1=CN([C@@H]2O[C@H](COP(=O)([O-])OP(=O)([O-])OC[C@H]3O[C@@H](n4cnc5c(N)ncnc54)[C@H](OP(=O)([O-])[O-])[C@@H]3O)[C@@H](O)[C@H]2O)C=CC1
- H(+) [hydron]: CHEBI:15378; formula H, charge 1; SMILES [H+]
Reaction SMILES (left to right): CN1C2=C(N=C(N)NC2=O)NC[C@@H]1CNC1=CC=C(C(=O)N[C@@H](CCC(=O)[O-])C(=O)[O-])C=C1.NC(=O)C1=CC=C[N+]([C@@H]2O[C@H](COP(=O)([O-])OP(=O)([O-])OC[C@H]3O[C@@H](N4C=NC5=C4N=CN=C5N)[C@H](OP(=O)([O-])[O-])[C@@H]3O)[C@@H](O)[C@H]2O)=C1>>[H][C@]12CNC3=C(C(=O)NC(N)=N3)N1CN(C1=CC=C(C(=O)N[C@@H](CCC(=O)[O-])C(=O)[O-])C=C1)C2.NC(=O)C1=CN([C@@H]2O[C@H](COP(=O)([O-])OP(=O)([O-])OC[C@H]3O[C@@H](N4C=NC5=C4N=CN=C5N)[C@H](OP(=O)([O-])[O-])[C@@H]3O)[C@@H](O)[C@H]2O)C=CC1.[H+]
Status: approved, chemically balanced.
Gene Ontology function: GO:0106313 methylenetetrahydrofolate reductase (NADPH) activity
Cross-references: M-CSA M0120; KEGG R01224

Enzymes curated in Swiss-Prot (10 proteins, 8 organisms):
- Homo sapiens (Human): MTHFR, Methylenetetrahydrofolate reductase (NADPH) (P42898; physiological direction right-to-left; experimental; PMID:25736335, PMID:29891918)
- Saccharomyces cerevisiae (strain ATCC 204508 / S288c) (Baker's yeast): MET12, Methylenetetrahydrofolate reductase 1 (P46151); MET13, Methylenetetrahydrofolate reductase 2 (P53128; experimental; PMID:11729203)
- Schizosaccharomyces pombe (strain 972 / ATCC 24843) (Fission yeast): met11, Methylenetetrahydrofolate reductase 2 (O74927; by similarity); met9, Methylenetetrahydrofolate reductase 1 (Q10258; experimental; PMID:12112238)
- Bacillus subtilis (strain 168): yitJ, Bifunctional homocysteine S-methyltransferase/5,10-methylenetetrahydrofolate reductase (O06745)
- Bos taurus (Bovine): MTHFR, Methylenetetrahydrofolate reductase (NADPH) (Q5I598; physiological direction right-to-left; by similarity)
- Caenorhabditis elegans: mthf-1, Probable methylenetetrahydrofolate reductase (NADPH) (Q17693; physiological direction right-to-left; by similarity)
- Macaca fascicularis (Crab-eating macaque) (Cynomolgus monkey): MTHFR, Methylenetetrahydrofolate reductase (NADPH) (Q60HE5; physiological direction right-to-left; by similarity)
- Mus musculus (Mouse): Mthfr, Methylenetetrahydrofolate reductase (NADPH) (Q9WU20; physiological direction right-to-left; by similarity)

Literature: PMID:10201405, PMID:25736335, PMID:6975779, PMID:4399897, PMID:9922232
